HNRNPH1 (heterogeneous nuclear ribonucleoprotein H1 (H))
Signalling relations curated in SPIKE. Organism: Homo sapiens.

- Member of: capped, methylated pre-mRNP:CBC complex (complex); Spliceosomal E Complex (complex); Spliceosomal active C complex with lariat containi (complex)
- Interacts with: YWHAG [PMID 15324660]; CRMP1 (IP) [PMID 16169070]; MAP3K3 (Y2H) [PMID 14743216, 17145710]; RIPK3 (Y2H) [PMID 14743216, 17145710]; TAB2 (Y2H) [PMID 14743216, 17145710]; NFKB2 (Y2H) [PMID 14743216, 17145710]; ACTB (Y2H) [PMID 17145710]; EGFR (Y2H) [PMID 17145710]; NDRG1 (Y2H) [PMID 17145710, 17220478]; CELF1 (IP) [PMID 16946708]; REL (Y2H) [PMID 17145710]; MPRIP [PMID 14743216]; GRB2 (Y2H) [PMID 17145710]; PRIM1 [PMID 14743216]; HNRNPK [PMID 17643375]; TOB1 [PMID 18377426]; TOM1L1 (IP) [PMID 16169070]; IKBKE (Y2H) [PMID 14743216, 17145710]; MBNL1 (IP) [PMID 16946708]